Protein: RETREG1 (reticulophagy regulator 1)
Species: Homo sapiens
Database: PhosphoSitePlus regulatory sites
Protein type: Membrane protein, integral; Membrane protein, multi-pass
UniProt: Q9H6L5

Modified sites with a known effect (2):
- S151 phosphorylation: AQLWRSLsESWEVIN | domain Reticulon | function: molecular association, regulation | process: autophagy, induced; apoptosis, induced | protein binding: FAM134B (induced) | PMID 31930741; 37043189
- K160 acetylation: SWEVINSkPDERPRL | function: molecular association, regulation; phosphorylation | process: autophagy, induced | protein binding: FAM134B (induced); CAMK2A (induced) | PMID 37043189
